Relations of Homo sapiens MIR4705 in Comparative Toxicogenomics Database, through Pathway Commons

MIR4705 is affected by chromium(6+) [PMID 35101437].